Regulon: Bphy_6994 regulon
Organism: Burkholderia sp. 383
Source: RegPrecise 3
Regulator type: Transcription factor
Regulation mode: repressor
Size: 5 genes in 1 operons
Method: comparative genomics reconstruction; positions are relative to the first gene's start codon
Regulator family: LacI
Regulator locus tag: Bcep18194_B1311
Regulog: Bphy_6994 - Burkholderia

Regulated operons:
Operon Bphy_6992-Bphy_6993-Bphy_6994-PF00389-PF04909
  Site: TTACTGTATCGATACACTAA at -65 (score 6.6)
  Bphy_6992 (Bcep18194_B1309): Putative TRAP transporter, periplasmic protein
  Bphy_6993 (Bcep18194_B1310): Putative TRAP transporter, permease protein
  Bphy_6994 (Bcep18194_B1311): Predicted transcriptional regulator, LacI family
  PF00389 (Bcep18194_B1312): Putative phosphoglycerate dehydrogenase
  PF04909 (Bcep18194_B1313): Amidohydrolase 2
